Pyrimidine salvage

Organism: Homo sapiens
Source: Reactome R-HSA-73614; GO: pyrimidine nucleoside salvage (GO:0043097)

Part of: Nucleotide salvage

In pyrimidine salvage reactions, nucleosides and free bases generated by DNA and RNA breakdown are converted back to nucleotide monophosphates, allowing them to re-enter the pathways of pyrimidine biosynthesis and interconversion.

Steps (the source gives no order):

(1) thymidine + ATP => dTMP + ADP + H(+)
Mitochondrial thymidine kinase 2 (TK2) catalyzes the reactions of deoxycytidine, thymidine, and deoxyuridine with ATP to form the corresponding deoxynucleotide monophosphates and ADP. The enzyme has been purified from human spleen and is active as a monomer (Munch-Petersen et al. 1991). The enzyme requires divalent cations for activity (Mg++ is preferred) but the nature of the association between the metal ion and the enzyme polypeptide is unclear (Lee and Cheng 1976). The mitochondrial localization of the enzyme has been established experimentally for rats and cattle (Jansson et al. 1992); its mitochondrial localization in humans is inferred from these results and the presence of a mitochondrial localization motif at the amino terminus of the open reading frame of a cloned human cDNA that is missing from the mature catalytically active protein (Wang et al. 1999).
ATP + dC, Thy-dRib, dU => dCMP, TMP, dUMP + ADP + H+
Compartment: mitochondrial matrix
Catalysed by: TK2, nucleoside kinase activity
Where:
  dC, Thy-dRib, dU = any of dC, Thy-dRib, dU
  dC = 2'-deoxycytidine
  Thy-dRib = thymidine
  dU = 2'-deoxyuridine
  dCMP, TMP, dUMP = any of dCMP, TMP, dUMP
  dCMP = 2'-deoxycytosine 5'-monophosphate(2-)
  TMP = dTMP(2-)
PMID: 1597187, 1063125, 2026611, 9989599

(2) uridine + ATP => UMP + ADP + H(+)
Cytosolic uridine-cytidine kinase 2 (UCK2) catalyzes the reactions of cytidine or uridine with ATP to form CMP or UMP and ADP (Greenberg et al. 1977; Van Rompay et al. 2001). Crystallographic data show the enzyme to be a tetramer (Suzuki et al. 2004). When it is expressed as a fusion construct with green fluorescent protein, the protein localizes primarily to the cytosol of transfected CHO cells (Van Rompay et al. 2003).
Cyt-Rib, Ura-Rib + ATP => ADP + CMP, UMP + H+
Compartment: cytosol
Catalysed by: UCK2 tetramer, nucleoside kinase activity
Where:
  Cyt-Rib, Ura-Rib = any of Cyt-Rib, Ura-Rib
  Cyt-Rib = cytidine
  Ura-Rib = uridine
  CMP, UMP = any of CMP, UMP
  CMP = cytidine 5'-monophosphate(2-)
  UMP = uridine 5'-monophosphate(2-)
  UCK2 tetramer = complex of 4 UCK 2 (UCK2)
PMID: 11306702, 15130468, 14609716, 195585

(3) cytidine + H2O + H(+) => uridine + NH4(+)
Cytosolic cytidine deaminase catalyzes the hydrolysis of cytidine or dexoycytidine to form uridine or deoxyuridine and ammonia (Laliberte and Momparler 1994). The active form of the enzyme is a tetramer (Chung et al. 2005).
H2O + H+ + Cyt-Rib, dC => NH4+ + (d)Ura
Compartment: cytosol
Catalysed by: CDA tetramer, cytidine deaminase activity (EC 3.5.4.5)
Where:
  Cyt-Rib, dC = any of Cyt-Rib, dC
  (d)Ura = any of Ura-Rib, dU
  CDA tetramer = complex of 4 Zn2+, 4 CDA
PMID: 15689149, 7923172
Leads on, in another pathway, to: uridine + phosphate => alpha-D-ribose 1-phosphate + uracil (in Pyrimidine catabolism)

(4) thymidine + ATP => dTMP + ADP + H(+)
Cytosolic thymidine kinase 1 (TK1) catalyzes the reaction of thymidine and ATP to form TMP (thymidine 5'-monophosphate) and ADP. TK1 has been purified from human spleen and from cultured cells. The enzyme is active as a homotetramer, and phosphorylates thymidine and deoxyuridine using ATP as a phosphate donor in vitro (Sherley and Kelly 1988a; Munch-Petersen et al. 1991; Birringer et al. 2005). Divalent cations are required for enzyme activity (Mg++ is preferred) (Lee and Cheng 1986), and ATP stabilizes the tetrameric form of the enzyme (Munch-Petersen et al. 1993). In cells, enzyme activity is high during S phase of the cell cycle and low otherwise, correlated with intracellular levels of thymidine kinase 1 protein (Sherley and Kelly 1988b), and consistent with a requirement for TMP synthesis in normal cells only as part of DNA replication.
Thy-dRib + ATP => TMP + ADP + H+
Compartment: cytosol
Catalysed by: TK1 tetramer, nucleoside kinase activity
Where:
  TK1 tetramer = complex of 4 TK1
PMID: 8340387, 3372530, 15733844, 3335503, 1063125, 2026611
Leads on, in another pathway, to: dUMP + ATP => dUDP + ADP (in Interconversion of nucleotide di- and triphosphates)

(5) 2-deoxy-alpha-D-ribose 1-phosphate + thymine => thymidine + phosphate
Cytosolic thymidine phosphorylase (TYMP) catalyzes the reversible reactions of thymine or uracil with 2-deoxy-D-ribose 1-phosphate to form thymidine or deoxyuridine and orthiophosphate. The active form of the enzyme is a homodimer (Desgranges et al. 1981; Norman et al. 2004; Usuki et al. 1992).
dRibP + Thy, Ura => Pi + Thy-Rib, dU
Compartment: cytosol
Catalysed by: TYMP dimer, pentosyltransferase activity (EC 2.4.2)
Where:
  dRibP = 2-deoxy-D-ribofuranose 1-phosphate(2-)
  Thy, Ura = any of Thy, Ura
  Thy = thymine
  Ura = uracil
  Thy-Rib, dU = any of Thy-dRib, dU
  TYMP dimer = complex of 2 TYMP
PMID: 7284378, 1590793, 14725767

(6) alpha-D-ribose 1-phosphate + uracil => uridine + phosphate
Cytosolic uridine phosphorylase (isoforms UPP1 and UPP2) catalyzes the reversible reactions of uracil with ribose 1-phosphate or deoxyribose 1-phosphate to yield uridine or deoxyuridine and orthophosphate (Watanabe and Uchida 1995; Johansson, 2003). The active form of UPP1 is a dimer (Rooslid et al. 2009).
R1P, dRibP + Ura => (d)Ura + Pi
Compartment: cytosol
Catalysed by: UPP1, UPP2, uridine phosphorylase activity (EC 2.4.2.3)
Where:
  R1P, dRibP = any of R1P, dRibP
  R1P = alpha-D-ribose 1-phosphate(2-)
  UPP1, UPP2 = any of UPP1 dimer, UPP2
  UPP1 dimer = complex of 2 UPP1
PMID: 12849978, 19291308, 7488099

(7) cytidine + ATP => CMP + ADP + H(+)
Cytosolic deoxycytidine kinase (DCK) catalyzes the reactions of cytidine or deoxycytidine with ATP to form CMP or dCMP and ADP. The enzyme is a homodimer (Sabini et al. 2003). Although a chimeric deoxycytidine kinase - green fluorescent protein expressed at high levels in cultured cells localized to nuclei, endogenous protein is primarily cytosolic (Hatzis et al. 1998). Despite its name, the enzyme has a broad substrate specificity, acting on cytidine, deoxycytidine, deoxyguanosine, and deoxyadenosine (Bohman and Eriksson 1988; Datta et al. 1989a, b; Sarup et al. 1989; Usova and Eriksson 2002). While ATP functions efficiently as a phosphate donor, other nucleoside triphosphates, notably UTP, function efficiently as phosphate donors in vitro and may function in this way in vivo as well (Shewach et al. 1992).
ATP + Cyt-Rib, dC => ADP + (d)CMP + H+
Compartment: cytosol
Catalysed by: DCK dimer, nucleoside kinase activity
Where:
  (d)CMP = any of CMP, dCMP
  DCK dimer = complex of 2 Mg2+, 2 DCK
PMID: 2542307, 2539852, 9804782, 1996353, 1406603, 12429345, 2548513, 2844225, 12808445
Leads on, in another pathway, to: CMP + ATP => CDP + ADP (in Interconversion of nucleotide di- and triphosphates); dCMP + H2O => dUMP + NH4+ (in Interconversion of nucleotide di- and triphosphates)

(8) uridine + ATP => UMP + ADP + H(+)
Cytosolic uridine-cytidine kinase 1 (UCK1) catalyzes the reactions of cytidine or uridine with ATP to form CMP or UMP and ADP (Greenberg et al. 1977; Van Rompay et al. 2001). Unpublished crystallographic data show the enzyme to be a tetramer (PDB - 2JEO).
Cyt-Rib, Ura-Rib + ATP => ADP + CMP, UMP + H+
Compartment: cytosol
Catalysed by: UCK1 tetramer, nucleoside kinase activity
Where:
  UCK1 tetramer = complex of 4 UCK1
PMID: 11306702, 195585
Leads on, in another pathway, to: CMP + ATP => CDP + ADP (in Interconversion of nucleotide di- and triphosphates)

(9) uridine + ATP => UMP + ADP + H(+)
Based on sequence similarity, cytosolic uridine-cytidine kinase-like 1 (UCKL1 aka F538) is thought to function as a novel human uridine kinase/uracil phosphoribosyltransferase (Kashuba et al. 2002). The two human uridine kinases 1 and 2 (UCK1 and UCK2) characterised to date phosphorylate uridine/cytidine to uridine monophosphate (UMP)/cytidine monophosphate (CMP) using ATP as a phosphate donor (Greenberg et al. 1977, Van Rompay et al. 2001).
Cyt-Rib, Ura-Rib + ATP => ADP + CMP, UMP + H+
Compartment: cytosol
Catalysed by: UCKL1, uridine kinase activity (EC 2.7.1.48)
PMID: 11306702, 12199906, 195585

(10) HDHD1:Mg2+ dephosphorylates PURIDP
Pseudouridine 5'-phosphate (PURIDP) is a potential intermediate in RNA degradation. Pseudouridine 5'-phosphatase (HDHD1) is a Mg2+-dependent enzyme present in erythrocytes that can dephosphorylate PURIDP to pseudouridine (PURID), the fifth-most abundant nucleoside in RNA. PURID is not metabolised in mammals but excreted intact in urine (Preumont et al. 2010).
PURIDP + H2O => PURID + Pi
Compartment: cytosol
Catalysed by: HDHD1:Mg2+, hydrolase activity (EC 3)
Where:
  PURIDP = pseudouridine 5'-phosphate(2-)
  PURID = pseudouridine
  HDHD1:Mg2+ = complex of Mg2+, HDHD1 (PUDP)
PMID: 20722631

Participating genes (11): CDA, DCK, PUDP, TK1, TK2, TYMP, UCK1, UCK2, UCKL1, UPP1, UPP2